Relations of Homo sapiens XRCC6 in Comparative Toxicogenomics Database, through Pathway Commons
Pathway Commons computed the links between genes from records about chemicals. Many just mean that two genes share a chemical or a treatment in the cited papers.

XRCC6 has its expression controlled by TP53 [PMID 32905825, 36634904].
XRCC6 has its state changed by AGL [PMID 22926048, 24700805]; AHR [PMID 8738555, 22926048]; AQP7 [PMID 11972053, 32406909]; AQP9 [PMID 11972053, 19341753, 32406909]; AS3MT [PMID 28537708, 32406909]; CTSL [PMID 23968587, 32406909]; DEK [PMID 22926048, 28558019]; ESR1 [PMID 22926048, 31520823]; FAM66C [PMID 22926048, 34418280]; FGF21 [PMID 15902306, 22926048]; G3BP1 [PMID 22926048, 35945655]; GSTO1 [PMID 16930657, 32406909]; HNF1B [PMID 22926048, 32623698]; IGF1 [PMID 22926048, 29330302]; INS [PMID 3511099, 7956951, 8725009, 8895337, 9589670, 11162573 and 20 more]; KCND2 [PMID 22926048, 34418280]; LPL [PMID 20628023, 22926048]; MIR23B [PMID 22926048, 34418280]; NAT2 [PMID 22926048]; NR0B2 [PMID 22062806, 22926048]; NR1I2 [PMID 22926048, 24204015, 26616219]; NUPR1 [PMID 16822955, 22926048]; OGA; PKM [PMID 22574221, 22926048]; PNP [PMID 12928150, 19248796, 32406909].
XRCC6 has its state changed by PON2 [PMID 16185677, 22926048]; PPARA [PMID 20404010, 22926048]; PPARG [PMID 22926048, 32623698]; RBP4 [PMID 22926048, 31228551]; RETN [PMID 14671216, 22926048]; RNASEL [PMID 22926048, 24651439]; SGK2 [PMID 22926048, 24204015]; SLC2A1 [PMID 21265952, 22926048, 23615963]; SLC5A1 [PMID 22926048, 23927891]; SLCO1B1 [PMID 16479312, 32406909]; TNF [PMID 7956951, 20943792, 22926048]; YWHAZ [PMID 22926048, 35945655].
XRCC6 is affected by 17beta-estradiol [PMID 11179685]; 17beta-hydroxy-17-methylestra-4,9,11-trien-3-one [PMID 17220478]; 2,2'-dithiodiethanol [PMID 22926048]; 2,3,7,8-tetrachlorodibenzodioxine [PMID 11179685, 28681081]; 3,3'-diindolylmethane [PMID 11179685]; 5-aza-2'-deoxycytidine [PMID 17630775]; Arsenic Trioxide [PMID 15761015]; Benzo[ghi]perylene [PMID 31518672]; Bisphenol B [PMID 34186270]; Docetaxel [PMID 20878124]; FR900359 [PMID 37730182]; Glucose [PMID 22926048]; Resveratrol [PMID 23557933]; Vitamin E [PMID 19244175]; acrolein [PMID 32699268]; alpha-pinene [PMID 32699268]; arsenite(3-) [PMID 32406909]; benzene [PMID 16188086]; biphenyl-4-amine [PMID 32905825, 33847444]; bisphenol A [PMID 21786754, 30903817, 34186270]; bisphenol F [PMID 34186270]; caffeine [PMID 35688186]; calcitriol [PMID 15951637, 16847355]; copper(II) sulfate [PMID 19549813]; coumarin [PMID 35688186].
XRCC6 is affected by coumestrol [PMID 19167446]; crocidolite asbestos [PMID 17331233]; curcumin [PMID 17596214]; dicrotophos [PMID 28302478]; doxorubicin [PMID 29803840]; enzyme inhibitor [PMID 23301498]; ethanol [PMID 29432896]; fenthion [PMID 33221015]; ivermectin [PMID 32959892]; lead(0) [PMID 19921347]; methyl methanesulfonate [PMID 23649840]; ozone [PMID 32699268, 35430440]; ribonucleotide; sodium arsenite [PMID 12016162]; sulindac sulfide [PMID 12734198]; terbufos [PMID 33221015]; trichostatin A [PMID 27064363]; volatile organic compound [PMID 32699268]; vorinostat [PMID 16928817]; wortmannin [PMID 20878124].
XRCC6 is in a complex with AHRR; G3BP1; NDRG1; XRCC5 [PMID 1465419, 8422676, 8486698, 9442054, 10783163, 10984620 and 18 more].